Thiamine diphosphate biosynthesis in Sphingopyxis alaskensis (strain DSM 13593 / LMG 18877 / RB2256) (Sphingomonas alaskensis)

Class: Cofactor biosynthesis

Member: Phosphomethylpyrimidine synthase, gene thiC (Sala_2370), UniProt Q1GQJ3, EC 4.1.99.17
  5-amino-1-(5-phospho-beta-D-ribosyl)imidazole + S-adenosyl-L-methionine = 4-amino-2-methyl-5-(phosphooxymethyl)pyrimidine + CO + 5'-deoxyadenosine + formate + L-methionine + 3 H(+) [RHEA:24840]
  Cofactors: [4Fe-4S] cluster
  Function: Catalyzes the synthesis of the hydroxymethylpyrimidine phosphate (HMP-P) moiety of thiamine from aminoimidazole ribotide (AIR) in a radical S-adenosyl-L-methionine (SAM)-dependent reaction.
  Evidence for the pathway: by sequence model
